Reaction: pyruvate (MNXM23) + NH4(+) (MNXM729302) + (E)-prop-1-en-1-SO-peroxol (MNXM8001) = S-1-propenyl-L-cysteine sulfoxide (MNXM739403) + H2O (WATER)
Mass and charge balanced.

The same reaction in each source database:
- ModelSEED: H2O + PRENSCO = NH3 + Pyruvate + 1-propenylsulfenate

Names: RXN-8909.c; alliin lyase
EC numbers: 4.4.1.4 (alliin lyase)
Source identifiers: ModelSEED rxn25225
MetaNetX MNXR177349
